# SgaR2 - Streptococcaceae

Organism: Streptococcaceae
Source: RegPrecise 3
Regulator type: Transcription factor
Genomes: Streptococcus pyogenes M1 GAS (4 genes); Streptococcus pneumoniae TIGR4 (5 genes); Streptococcus agalactiae 2603V/R (1 genes); Streptococcus uberis 0140J (5 genes); Streptococcus mitis B6 (5 genes); Streptococcus suis 05ZYH33 (3 genes); Streptococcus dysgalactiae subsp. equisimilis GGS_124 (4 genes); Streptococcus equi subsp. zooepidemicus MGCS10565 (3 genes)
Most common sites: CAATTGGACTCAATTT, ATATTGTGCTCAAATA, AGATTGGGCTCAAATG, AAATTGTGCTCAAATA, TAATTGGGCTCAAAGA, AAATTGTGCCCAATGG

Regulated gene orthologs, most conserved first:
- sgaR2 (Ascorbate utilization transcriptional regulator SgaR2, BglG family): 8 of 8 genomes (SPy1952, SP_2131, SAG0194, SUB1761, smi_0108, SSU05_0187, SDEG_0255, Sez_0126)
- sgaB2 (Ascorbate-specific PTS system, EIIB component (EC 2.7.1.69)): 7 of 8 genomes (SPy1950, SP_2130, SUB1760, smi_0109, SSU05_0188, SDEG_0256, Sez_0127)
- sgaT2 (Ascorbate-specific PTS, EIIC component): 7 of 8 genomes (SPy1949, SP_2129, SUB1759, smi_0110, SSU05_0189, SDEG_0257, Sez_0128)
- tktN (Transketolase, N-terminal section (EC 2.2.1.1)): 3 of 8 genomes (SP_2128, SUB1758, smi_0111)
- tktC (Transketolase, C-terminal section (EC 2.2.1.1)): 3 of 8 genomes (SP_2127, SUB1757, smi_0112)
- talS (Transaldolase (EC 2.2.1.2)): 2 of 8 genomes (SPy1947, SDEG_0258)

Biological process: Ascorbate utilization
Effector: SgaB2, ascorbate-specific PTS system, EIIB component; HPr, phosphocarrier protein
Regulator family: BglG
